Text mining of the figure suggests these Homo sapiens genes: CD40, TLR4, TRAF2, ATM, CRIPT

Caption: NF-κB signaling pathways initiated by TLR4, TCR, TNF receptor 1, CD40 and genotoxic stress. Left: canonical NF-κB signaling is initiated by the inducible formation of multiprotein complexes that can undergo non-degradative polyubiquitination (K63-linked or linear) and which are recognized by TAK1 and IKK kinase complexes. This leads to the activation of IKKβ, which phosphorylates the NF-κB inhibitor protein IκBα, resulting in its proteasomal degradation and nuclear translocation of NF-κB (depicted as p50/p65). TNF receptor 1 can also initiate the formation of a caspase-8-containing complex that signals apoptosis. The places where caspases have been proposed to regulate NF-κB signaling are indicated. Middle: some receptors initiate a non-canonical NF-κB signaling pathway that results in the activation of IKKα, which phosphorylates the NF-κB inhibitor p100, resulting in its processing to p52 and the formation of p52/RelB NF-κB complexes. Receptors initiating this pathway also initiate the formation of multiprotein complexes and ubiquitination (not shown in the figure), which results in the activation of the kinase NIK, which activates IKKα. Right: NF-κB activation by genotoxic stress results in the activation of a multiprotein complex (PIDDosome) in which the IKK adaptor NEMO is recruited. This is the beginning of a sequential series of modifications on NEMO, which alter its subcellular localization, providing a means to link genotoxic stress to the cytosolic IKK complex. An alternative PIDDosome complex recruits caspase-2 and initiates apoptosis.
Paper: Regulation of NF-κB signaling by caspases and MALT1 paracaspase. Jens Staal, et al. Cell Res. 2011 Jan;21(1):40-54. PMC3193404, F1
Pathway figure: NFKB signaling pathways initiated by TLR4, TCR, TNF receptor 1, CD40 and genotoxic stress
